Data on one enzyme class from the literature (BRENDA) (part 2 of 6)
Reaction: (3R)-3-hydroxyacyl-CoA + poly[(R)-3-hydroxyalkanoate]n = CoA + poly[(R)-3-hydroxyalkanoate]n+1
Natural substrates and products in Allochromatium vinosum: 3-hydroxyacyl-CoA + [(R)-3-hydroxyacyl]n -> [(R)-3-hydroxyacyl]n+1 + CoA [Sato 2010]; (R)-3-hydroxybutanoyl-CoA + [(R)-3-hydroxybutanoate]n -> [(R)-3-hydroxybutanoate](n+1) + CoA [Jia 2016]
Substrates and products in Allochromatium vinosum: (R)-3-hydroxybutyryl-CoA + [(R)-3-hydroxybutanoate]n -> [(R)-3-hydroxybutanoate](n+1) + CoA [Yuan 2001, Liebergesell 1994]; (R)-3-hydroxypentanoyl-CoA + [(R)-3-hydroxypentanoate]n -> [(R)-3-hydroxypentanoate](n+1) (activity is 43% of the reaction with 3-hydroxybutyryl-CoA) [Yuan 2001]; less than 2% of the activity with 3-hydroxybutyryl-CoA: (R)-3-hydroxyhexanoyl-CoA, 3-hydroxypropionyl-CoA, (2R,3R)-2-methyl-3-hydroxylbutyryl-CoA, (R)-3-hydroxybutyryl (D)-pantetheine thioester, (R)-lactyl-CoA [Yuan 2001]; 3-hydroxybutyryl-CoA + [(R)-3-hydroxybutanoate]n -> [(R)-3-hydroxybutyrate](n+1) + CoA [Jia 2000]; (R)-3-hydroxybutyryl-CoA + [(R)-3-hydroxybutanoate]n -> [(R)-3-hydroxybutanoate](n+1) + CoA (an inherent property of the synthase is chain termination and reinitiation. Class III PhaCPhaEAv synthase initiates polymerization through selfpriming. The primed synthase, species I, can serve as a substrate for further polyhydroxybutanoate elongation. Since hydroxybutyryl units can be added onto the existing polymers when HB-CoA is introduced into a reaction mixture containing preformed intermediate species, the reaction catalyzed by PhaCPhaEAv is nonprocessive. When enough (R)-3-hydroxybutyryl-CoA (S/E ratio is high) is available to load all of the enzyme present, the polymerization may be processive such that no intermediates can be detected and preformed oligomers cannot be extended) [Tian 2005]; (R)-3-hydroxybutanoyl-CoA + [(R)-3-hydroxybutanoate]n -> [(R)-3-hydroxybutanoate](n+1) + CoA (substrate HBCoA) [Jia 2016]; (R)-3-hydroxycapryl-CoA + [(R)-3-hydroxybutanoate]n -> ? + CoA (substrate HCCoA) [Jia 2016]; (R)-3-hydroxyvaleryl-CoA + [(R)-3-hydroxybutanoate]n -> ? + CoA (substrate HVCoA) [Jia 2016]; 3-(R)-hydroxhex-5-enoyl-CoA + [(R)-3-hydroxybutanoate]n -> ? + CoA (substrate HHxeCoA) [Jia 2016]; 3-(R)-hydroxyhex5-ynoyl-CoA + [(R)-3-hydroxybutanoate]n -> ? + CoA (substrate HHxyCoA) [Jia 2016]; 3-(S)-hydroxy-4-azidobutyryl-CoA + [(R)-3-hydroxybutanoate]n -> ? + CoA (substrate HABCoA) [Jia 2016]; synthesis of a series of 3-(R)-hydroxyacyl CoA (HACoA) analogues as enzyme substrates, substrate specificity compared to class I PHA synthases, overview. The HHxyCoA and HABCoA can be efficiently incorporated into the polymers produced by enzyme PhaECAv. HHxCoA can be metabolically generated from 3-(R)-hydroxy-5-hexynoic acid. The activity of PhaECAv drops significantly with increasing length of the side chain in substrates. For example, the polymerization rates of HVCoA, HHxCoA, and HCCoA catalyzed by PhaECAv are measured at 23%, 0.38%, and 0.005% rate of HBCoA, respectively. No or poor activity with 3-(R)-hydroxy-4-phenylbutyryl-CoA (HPBCoA). Class III PhaECAv can polymerize HABCoA 6.5fold faster than HHxyCoA [Jia 2016]
Activators (+) in Allochromatium vinosum: bovine serum albumin (leads to an activity increase of severalfold when BSA is added to a concentration of 0.5 mg/mL (0.0075 mM) in the assay mixture) [Jia 2016]; molecular activation mechanism, overview [Jia 2016]
Inhibitors (-) in Allochromatium vinosum: no inhibition by bovine serum albumin [Jia 2016]
KM in Allochromatium vinosum: 0.13 mM for (R)-3-hydroxybutyryl-CoA (30°C, first phase of reaction) [Yuan 2001]; 0.18 mM for (R)-3-hydroxypentanoyl-CoA (30°C, first phase of reaction) [Yuan 2001]; 0.32 mM for (R)-3-hydroxypentanoyl-CoA (30°C, second phase of reaction) [Yuan 2001]; 0.45 mM for (R)-3-hydroxybutyryl-CoA (30°C, second phase of reaction) [Yuan 2001]; 0.063 mM for (R)-3-hydroxybutyryl-CoA [Liebergesell 1994]; Michaelis-Menten kinetics [Jia 2016]; 0.05 mM for 3-(R)-hydroxhex-5-enoyl-CoA (recombinant enzyme, pH 7.8, 30°C) [Jia 2016]; 0.05 mM for 3-(R)-hydroxyhex5-ynoyl-CoA (recombinant enzyme, pH 7.8, 30°C) [Jia 2016]; 0.07 mM for 3-(S)-hydroxy-4-azidobutyryl-CoA (recombinant enzyme, pH 7.8, 30°C) [Jia 2016]; 0.11 mM for (R)-3-hydroxyvaleryl-CoA (recombinant enzyme, pH 7.8, 30°C) [Jia 2016]; 0.11 mM for (R)-3-hydroxybutanoyl-CoA (recombinant enzyme, pH 7.8, 30°C) [Jia 2016]
kcat in Allochromatium vinosum: 1.43 s-1 for (R)-3-hydroxypentanoyl-CoA (30°C, second phase of reaction) [Yuan 2001]; 2-8 s-1 for (R)-3-hydroxypentanoyl-CoA (30°C, first phase of reaction) [Yuan 2001]; 18.67 s-1 for (R)-3-hydroxybutyryl-CoA (30°C, second phase of reaction) [Yuan 2001]; 65.33 s-1 for (R)-3-hydroxybutyryl-CoA (30°C, first phase of reaction) [Yuan 2001]; 2.99 s-1 for 3-(R)-hydroxyhex5-ynoyl-CoA (recombinant enzyme, pH 7.8, 30°C) [Jia 2016]; 12.7 s-1 for 3-(R)-hydroxhex-5-enoyl-CoA (recombinant enzyme, pH 7.8, 30°C) [Jia 2016]; 20 s-1 for 3-(S)-hydroxy-4-azidobutyryl-CoA (recombinant enzyme, pH 7.8, 30°C) [Jia 2016]; 98.1 s-1 for (R)-3-hydroxyvaleryl-CoA (recombinant enzyme, pH 7.8, 30°C) [Jia 2016]; 508 s-1 for (R)-3-hydroxybutanoyl-CoA (recombinant enzyme, pH 7.8, 30°C) [Jia 2016]
kcat/KM in Allochromatium vinosum: 59.8 mM-1 s-1 for 3-(R)-hydroxyhex5-ynoyl-CoA (recombinant enzyme, pH 7.8, 30°C) [Jia 2016]; 254 mM-1 s-1 for 3-(R)-hydroxhex-5-enoyl-CoA (recombinant enzyme, pH 7.8, 30°C) [Jia 2016]; 285.7 mM-1 s-1 for 3-(S)-hydroxy-4-azidobutyryl-CoA (recombinant enzyme, pH 7.8, 30°C) [Jia 2016]; 891.8 mM-1 s-1 for (R)-3-hydroxyvaleryl-CoA (recombinant enzyme, pH 7.8, 30°C) [Jia 2016]; 4618.2 mM-1 s-1 for (R)-3-hydroxybutanoyl-CoA (recombinant enzyme, pH 7.8, 30°C) [Jia 2016]
Function in Allochromatium vinosum: physiological function (different PHA synthases display distinct preference with regard to the length of the alkyl side chains, they can withstand moderate side chain modifications such as terminal unsaturated bonds and the azide group) [Jia 2016]
Localisation in Allochromatium vinosum: cytoplasm [Liebergesell 1994]; poly(hydroxyalkanoic acid) granule (surface) [Liebergesell 1994]
Variants in Allochromatium vinosum: C130A (89% of wild-type activity in the initial phase of reaction, 39% of wild-type activity in tghe second phase of reaction) [Jia 2000]; C130S (121% of wild-type activity in the initial phase of reaction, 16% of wild-type activity in tghe second phase of reaction) [Jia 2000]; C149S (0.1% of wild-type activity in the initial phase of reaction, 0.09% of wild-type activity in tghe second phase of reaction) [Jia 2000]; c149S/H331Q (no activity) [Jia 2000]; D302N (0.012% of wild-type activity in the initial phase of reaction, 0.29% of wild-type activity in tghe second phase of reaction) [Jia 2000]; H303Q (0.25% of wild-type activity in the initial phase of reaction, 1.6% of wild-type activity in tghe second phase of reaction) [Jia 2000]; H331Q (51% of wild-type activity in the initial phase of reaction, 73% of wild-type activity in tghe second phase of reaction) [Jia 2000]; the enzyme is used for in vitro synthesis of polyhydroxyalkanoates on a hydrophobic support, i.e. highly oriented pyrolytic graphite. Using PhaECAv and 3-hydroxyoctanoyl-CoA at room temperature, a poly(3-hydroxyoctanoate) [P(3HO)] film is formed on the hydrophobic support with a thickness of a few nanometers, as revealed by atomic force microscopy [Sato 2010]; establishment of Escherichia coli as a microbial secretion platform for 3-hydroxybutyrate oligomer and its end-capped forms using chain transfer reaction-mediated polyhydroxyalkanoate synthases, overview [Miyahara 2019]
Molecular weight in Allochromatium vinosum: 390000 Da (non-denaturing PAGE) [Liebergesell 1994]; 400000 Da (gel filtration) [Liebergesell 1994]
pH optimum in Allochromatium vinosum: 7.8 (in sodium phosphate as well as in Tris/HCl buffer) [Liebergesell 1994]; 7.8 (assay at) [Jia 2016]
pH range in Allochromatium vinosum: 7-8.8 (pH 7.0: about 40% of maximal activity, pH 8.8: about 65% of maximal activity, Tris/HCl buffer) [Liebergesell 1994]
Temperature optimum in Allochromatium vinosum: 30 °C (assay at) [Jia 2016]; 30 °C (in vivo assay at) [Miyahara 2019]
Thermal stability in Allochromatium vinosum: 4-37 °C (purified PHA synthase exhibits no significant loss of specific activity) [Liebergesell 1994]
Stability in Allochromatium vinosum: loss of specific activity of the PHA synthase is observed during purification at 4°C [Liebergesell 1994]
Cloning in Allochromatium vinosum: recombinant expression of His-tagged PhaECAv in Escherichia coli strain BL21(DE3), subcloning in Escherichia coli strain DH5alpha [Sato 2010]; enzyme PhaECAv, recombinant expression [Jia 2016]; gene phaC, recombinant expression in Escherichia coli strain BW25113 and in its mutant variant BW25113 DELTAadhE, a alcohol dehydrogenase-deficient mutant strain. The heterologous expression of Allochromatium vinosum Pha synthase leads to a veryl low secretory production of 3-hydroxybutyrate and a moderate amount of 3-hydroxybutyrate oligomers in relation to 3-hydroxybutyrate monomers in the wild-type BW25113 strain. In the mutant BW25113 strain, the relative amount of oligomers is reduced compared to wild-type. 3HBOs are secreted by the recombinant BW25113 and BW25113 DELTAadhE strains [Miyahara 2019]
Purification in Allochromatium vinosum: recombinant His-tagged PhaECAv from Escherichia coli strain BL21(DE3) by nickel affinity chromatography [Sato 2010]; recombinant enzyme PhaECAv [Jia 2016]
Natural substrates and products in Pseudomonas sp.: 3-hydroxyacyl-CoA + [(R)-3-hydroxyacyl]n -> [(R)-3-hydroxyacyl]n+1 + CoA [Yang 2011, Shozui 2010]; 3-hydroxybutyryl-CoA + [(R)-3-hydroxybutanoate]n -> [(R)-3-hydroxybutanoate]n+1 + CoA [Shozui 2010]
Substrates and products in Pseudomonas sp.: (R)-3-hydroxybutyryl-CoA + [(R)-3-hydroxybutanoate]n -> [(R)-3-hydroxybutanoate](n+1) + CoA [Matsumoto 2005b]; 3-hydroxybutyryl-CoA + [(R)-3-hydroxyacyl]n -> [(R)-3-hydroxyacyl]n+1 + CoA (mutant enzymes) [Shozui 2010]; the monomer composition of the wild-type cells contains more medium-chain length monomer in the PHAs, with highest content for 3-hydroxyoctanoate, overview. The enzyme mutants show a shift in substrate specificity and produce PHAs with a higher content of 3-hydroxybutanoate [Shozui 2010]
Function in Pseudomonas sp.: physiological function (P(3HB) synthase catalyzes polymerization of the 3-hydroxybutyryl-CoA monomers, Pseudomonas sp. USM 4-55 is a soil isolated bacterium that possesses the ability to produce polyhydroxyalkanoates consisting of both poly(3-hydroxybutyrate) homopolymer and medium-chain length monomers (6 to 14 carbon atoms) when sugars or fatty acids are utilized as the sole carbon source) [Tan 2010]
Variants in Pseudomonas sp.: E130D (recombinant Escherichia coli strain JM109 harboring the E130D mutant gene accumulates 10fold higher (1.0 wt%) poly(3-hydroxybutyrate) from glucose, compared to recombinant Escherichia coli harboring the wild-type PHA synthase gene (0.1 wt%). Recombinant Escherichia coli strain LS5218 harboring the E130D PHA synthase gene grown on dodecanoate produces more poly(3-hydroxybutanoate-co-3-hydroxyalkanoate) (20 wt%) copolymer than an LS5218 strain harboring the wild-type PHA synthase gene (13 wt%). The E130D mutation also results in the production of copolymer with a slight increase in 3-hydroxybutanoate composition, compared to copolymer produced by the wild-type PHA synthase. Mutation results in the production of copolymer with a slight increase in 3-hydroxybutanoate composition, compared to copolymer produced by the wild-type PHA synthase. In vitro enzyme activities of the E130D PHA synthase toward various 3-hydroxyacyl-CoAs (4-10 carbons in length) are all higher than those of the wild-type enzyme. Mutation decreases the molecular weight of poly(3-hydroxybutyrate)) [Matsumoto 2005b]; E130D/Q481K (E130D mutation decreases the molecular weight of poly(3-hydroxybutyrate). If the mutation is combined with the Q481K mutation, the enzyme can produce poly(3-hydroxybutyrate) with higher molecular weight) [Matsumoto 2005b]; E130D/Q481M (the double mutant shows much higher poly(3-hydroxybutyrate) accumulation (29-34 wt%) compared to poly(3-hydroxybutyrate) accumulation in cells harboring PHA synthase with the individual mutations E130D or Q481M alone) [Matsumoto 2005b]; E130D/Q481R (the double mutant shows much higher poly(3-hydroxybutyrate) accumulation (29-34 wt%) compared to poly(3-hydroxybutyrate) accumulation in cells harboring PHA synthase with the individual mutations E130D or Q481R alone) [Matsumoto 2005b]; E130D/S325C (the double mutants of E130D with either the S325T or the S325C mutations exhibits strong synergistic increases in poly(3-hydroxybutyrate) content, up to 39 wt%) [Matsumoto 2005b]; E130D/S325T (the double mutants of E130D with either the S325T or the S325C mutations exhibits strong synergistic increases in poly(3-hydroxybutyrate) content, up to 39 wt%) [Matsumoto 2005b]; Q481K (mutation decreases the molecular weight of poly(3-hydroxybutyrate)) [Matsumoto 2005b]; S325T (mutation decreases the molecular weight of poly(3-hydroxybutyrate)) [Matsumoto 2005b]; S325T/Q481K (S325T mutation decreases the molecular weight of poly(3-hydroxybutyrate). If the mutation is combined with the Q481K mutation, the enzyme can produce poly(3-hydroxybutyrate) with higher molecular weight) [Matsumoto 2005b]
Variants in Pseudomonas sp.: E115K/S325C (highly enhanced synthesis of poly(3-hydroxybutyrate)) [Takase 2003]; L20P/Q481R (highly enhanced synthesis of poly(3-hydroxybutyrate)) [Takase 2003]; N16T/M292V/S325T (highly enhanced synthesis of poly(3-hydroxybutyrate)) [Takase 2003]; N5D/Q481K (highly enhanced synthesis of poly(3-hydroxybutyrate)) [Takase 2003]; Q481K (highly enhanced synthesis of poly(3-hydroxybutyrate)) [Takase 2003]; Q481M (highly enhanced synthesis of poly(3-hydroxybutyrate)) [Takase 2003]; Q481R (highly enhanced synthesis of poly(3-hydroxybutyrate)) [Takase 2003]; S325C (highly enhanced synthesis of poly(3-hydroxybutyrate)) [Takase 2003]; S325C/H350T (highly enhanced synthesis of poly(3-hydroxybutyrate)) [Takase 2003]; S325T (highly enhanced synthesis of poly(3-hydroxybutyrate)) [Takase 2003]; E130D/Q481K (site-directed mutagenesis, the mutation leads to production of high molecular weights of P(3HB-co-LA)) [Yang 2011]; E130D/S325T/Q481K (site-directed mutagenesis, the mutation leads to production of high molecular weights of P(3HB-co-LA)) [Yang 2011]; E130D/S325T/S477G/Q481K (site-directed mutagenesis, the mutation leads to production of high molecular weights of P(3HB-co-LA)) [Yang 2011]; E130D/S325T/S477G/Q481K (site-directed mutagenesis, the type II PHA synthase 1 is engineered to accept short-chain-length hydroxyacyl-CoAs including lactyl-CoA and 3-hydroxybutyryl-CoA as substrates and support the synthesis of P(3HB-co-LA) by site-directed mutagenesis of four sites, i.e. E130, S325, S477, and Q481) [Yang 2011]; E130D/S477F/Q481K (site-directed mutagenesis, the mutation leads to production of high molecular weights of P(3HB-co-LA)) [Yang 2011]; Q481K (site-directed mutagenesis, the mutant shows an altered substrate specificity shifted to short-chain acyl-CoAs, corresponding to the reaction of a type I PHA synthase, compared to the wild-type enzyme, which is more specific for medium-chain substrates as a type II PHA synthase) [Shozui 2010]; Q481K/Q508L (site-directed mutagenesis, the mutant shows an altered substrate specificity shifted to short-chain acyl-CoAs, corresponding to the reaction of a type I PHA synthase, compared to the wild-type enzyme, which is more specific for medium-chain substrates as a type II PHA synthase) [Shozui 2010]; Q481M (site-directed mutagenesis, the mutant shows an altered substrate specificity shifted to short-chain acyl-CoAs, corresponding to the reaction of a type I PHA synthase, compared to the wild-type enzyme, which is more specific for medium-chain substrates as a type II PHA synthase) [Shozui 2010]
Variants in Pseudomonas sp.: Q481M/Q508L (site-directed mutagenesis, the mutant shows an altered substrate specificity shifted to short-chain acyl-CoAs, corresponding to the reaction of a type I PHA synthase, compared to the wild-type enzyme, which is more specific for medium-chain substrates as a type II PHA synthase) [Shozui 2010]; Q481R (site-directed mutagenesis, the mutant shows an altered substrate specificity shifted to short-chain acyl-CoAs, corresponding to the reaction of a type I PHA synthase, compared to the wild-type enzyme, which is more specific for medium-chain substrates as a type II PHA synthase) [Shozui 2010]; Q481R/Q508L (site-directed mutagenesis, the mutant shows an altered substrate specificity shifted to short-chain acyl-CoAs, corresponding to the reaction of a type I PHA synthase, compared to the wild-type enzyme, which is more specific for medium-chain substrates as a type II PHA synthase) [Shozui 2010]; Q508L (site-directed mutagenesis, the mutant shows an altered substrate specificity shifted to short-chain acyl-CoAs, corresponding to the reaction of a type I PHA synthase, compared to the wild-type enzyme, which is more specific for medium-chain substrates as a type II PHA synthase) [Shozui 2010]; S325T (site-directed mutagenesis, the mutant shows an altered substrate specificity shifted to short-chain acyl-CoAs, corresponding to the reaction of a type I PHA synthase, compared to the wild-type enzyme, which is more specific for medium-chain substrates as a type II PHA synthase) [Shozui 2010]; S325T/Q508L (site-directed mutagenesis, the mutant shows an altered substrate specificity shifted to short-chain acyl-CoAs, corresponding to the reaction of a type I PHA synthase, compared to the wild-type enzyme, which is more specific for medium-chain substrates as a type II PHA synthase) [Shozui 2010]; S477R (site-directed mutagenesis, the mutant shows an altered substrate specificity shifted to short-chain acyl-CoAs, corresponding to the reaction of a type I PHA synthase, compared to the wild-type enzyme, which is more specific for medium-chain substrates as a type II PHA synthase) [Shozui 2010]; S477R/Q508L (site-directed mutagenesis, the mutant shows an altered substrate specificity shifted to short-chain acyl-CoAs, corresponding to the reaction of a type I PHA synthase, compared to the wild-type enzyme, which is more specific for medium-chain substrates as a type II PHA synthase) [Shozui 2010]
Subunits in Pseudomonas sp.: x * 62300, about, sequence calculation [Tan 2010]
Molecular weight in Pseudomonas sp.: 62300 Da (x * 62300, about, sequence calculation) [Tan 2010]
Cloning in Pseudomonas sp.: recombinant Escherichia coli strain JM109 harboring the E130D mutant gene accumulates 10fold higher (1.0 wt%) poly(3-hydroxybutyrate) from glucose, compared to recombinant Escherichia coli harboring the wild-type PHA synthase gene (0.1 wt%). Recombinant Escherichia coli strain LS5218 harboring the E130D PHA synthase gene grown on dodecanoate produces more poly(3-hydroxybutanoate-co-3-hydroxyalkanoate) (20 wt%) copolymer than an LS5218 strain harboring the wild-type PHA synthase gene (13 wt%). The E130D mutation also results in the production of copolymer with a slight increase in 3-hydroxybutanoate composition, compared to copolymer produced by the wild-type PHA synthase [Matsumoto 2005b]; mutant enzymes expressed in Escherichia coli [Takase 2003]; gene phaC1Ps6-19 phylogenetic analysis, expression of phaC1Ps6-19 mutants in Escherichia coli strain XL-1 Blue [Yang 2011]; expression of wild-type and mutant enzymes in Escherichai coli altering its content of polyhydroxyalkanoates [Shozui 2010]; expression of wild-type and mutant enzymes in Escherichia coli altering its content of polyhydroxyalkanoates [Shozui 2010]; gene phbCPs encoded in the phb operon, DNA and amino acid sequence determination and analysis, sequence comparisons and phylogenetic tree, the genetic organization of phb operon shows a putative promoter region, followed by phbBPs-phbAPs-phbCPs, with phbRPs encoding a putative transcriptional activator that is located in the opposite orientation, upstream of phbBACPs. Heterologous expression of phbCPs from pGEM3ABex vector in Escherichia coli JM109 resulting in P(3HB) accumulation of up to 40% of dry cell weight [Tan 2010]
Substrates and products in Chromobacterium sp. USM2: structure-function relationship of PhaCs, and substrate specificity, overview [Chek 2019]; (R)-3-hydroxybutanoyl-CoA + [(R)-3-hydroxybutanoate]n -> [(R)-3-hydroxybutanoate](n+1) + CoA (substrate HBCoA) [Jia 2016]; (R)-3-hydroxycapryl-CoA + [(R)-3-hydroxybutanoate]n -> ? + CoA (substrate HCCoA) [Jia 2016]; (R)-3-hydroxyvaleryl-CoA + [(R)-3-hydroxybutanoate]n -> ? + CoA (substrate HVCoA) [Jia 2016]; 3-(R)-hydroxhex-5-enoyl-CoA + [(R)-3-hydroxybutanoate]n -> ? + CoA (substrate HHxeCoA) [Jia 2016]; 3-(R)-hydroxyhex5-ynoyl-CoA + [(R)-3-hydroxybutanoate]n -> ? + CoA (substrate HHxyCoA) [Jia 2016]; 3-(S)-hydroxy-4-azidobutyryl-CoA + [(R)-3-hydroxybutanoate]n -> ? + CoA (substrate HABCoA) [Jia 2016]; synthesis of a series of 3-(R)-hydroxyacyl CoA (HACoA) analogues as enzyme substrates, substrate specificity compared to class III PHA synthase, overview. Priming of PhaCCc with saturated trimeric HBCoA (named sTCoA) demonstrates that approximately one equivalent CoA per PhaC is released during enzyme assay. This is quite different from other reported class I synthases. Wild-type PhaCCs has similar activities toward HHxyCoA and HABCoA [Jia 2016]; (3R)-3-hydroxybutyryl-CoA + poly[(R)-3-hydroxybutyrate]n -> CoA + poly[(R)-3-hydroxybutyrate]n+1 [Tan 2020b]; DL-3-hydroxbutyryl-CoA + poly[DL-3-hydroxybutyrate]n -> CoA + poly[DL-3-hydroxybutyrate]n+1 [Chek 2017]
Activators (+) in Chromobacterium sp. USM2: bovine serum albumin (addition of BSA increases the specific activity of enzyme PhaCCs with HBCoA about 2fold) [Jia 2016]; molecular activation mechanism, overview [Jia 2016]
Inhibitors (-) in Chromobacterium sp. USM2: no inhibition by bovine serum albumin [Jia 2016]
KM in Chromobacterium sp. USM2: Michaelis-Menten kinetics [Jia 2016]
Function in Chromobacterium sp. USM2: evolution (there is a total of four classes of PhaCs, where class I, III, and IV prefer to synthesize PHASCL containing 3-5 carbons in the monomer unit, while class II PhaC prefers to synthesize PHAMCL which contains 6-14 carbons in the monomer unit) [Chek 2019]; malfunction (mutation of residues S320, F333, S475, A479, Y492, and L506 affects the positioning of the catalytic triad residues, while mutation of F387 affects the enzyme's dimerization) [Chek 2019]; structure comparisons and structure-function relationship of PhaCs, overview. A flexible CAP subdomain is observed covering the Balpha/beta core subdomain from the top. The conformation of the CAP subdomain is the key indicator of the enzyme's active status. Closed form PhaCCs-CAT blocks the substrates from entering the catalytic pocket by covering the active site within the CAP subdomain, in particular, a short stretch of highly dynamic amino acids named LID region. Ala510 of PhaCCn and its corresponding residues in other PhaCs are important in regulating the enzymes' substrate specificities [Chek 2019]; physiological function (PHA synthase (PhaC) is the key enzyme in the polymerization of polyhydroxyalkanoates (PHAs)) [Chek 2019]; physiological function (different PHA synthases display distinct preference with regard to the length of the alkyl side chains, they can withstand moderate side chain modifications such as terminal unsaturated bonds and the azide group. Specifically, the specific activity of PhaCCs toward propynyl analogue (HHxyCoA) is only 5fold less than that toward the classical substrate HBCoA) [Jia 2016]
Variants in Chromobacterium sp. USM2: A479S (the mutant shows an increased activity towards short-chain length (SCL) PHA, but a decreased activity towards medium-chain length (MCL) PHA) [Chek 2019]; mutation of Phe333 may directly impact the geometry of the catalytic Asp447 in the dimer. Since Phe333 and His448 are highly conserved in class I and II PhaC, it is highly possible that this architecture is shared among synthases from different classes. Beneficial mutations displayed on PhaCCs-CAT, structure, overview [Chek 2019]; A479S (site-directed mutagenesis, while mutant A479S-PhaCCs displays the same order as the wild-type enzyme with regard to chain length, it exhibits higher activity for both HBCoA and HVCoA and lower activity for HHxCoA compared to wild-type) [Jia 2016]
Subunits in Chromobacterium sp. USM2: dimer [Chek 2019]; structure analysis and comparison. Domain organization of class I PhaCCs from Chromobacterium sp. USM2. Monomer-dimer equilibration of PhaC [Chek 2019]; x * 62000, recombinant enzyme, SDS-PAGE [Tan 2020b]; x * 43000, catalytic domain, SDS-PAGE [Chek 2017]; x * 63000, full-length enzyme, SDS-PAGE [Chek 2017]
pH optimum in Chromobacterium sp. USM2: 7.8 (assay at) [Jia 2016]
Temperature optimum in Chromobacterium sp. USM2: 30 °C (assay at) [Jia 2016]
Crystal structure in Chromobacterium sp. USM2: catalytic domain, vapor diffusion method, using 50 mM Bis-Tris (pH 5.5), 60 mM ammonium sulfate and 5% (w/v) PEG4000. Full-length enzyme, vapor diffusion method, using 0.2 M lithium sulfate, 0.1 M Bis-Tris (pH 6.5) and 25% (w/v) PEG3350 [Chek 2017]
Cloning in Chromobacterium sp. USM2: gene phaC [Chek 2019]; gene phaC, recombinant expression of His-tagged wild-type and mutant enzymes in Escherichia coli strain BL21(DE3) [Jia 2016]; expressed in Cupriavidus necator strains PHB-4, Re2058 and Re2160 and Escherichia coli Rosetta2 (DE3) cells [Tan 2020b]; expressed in Escherichia coli Rosetta 2 (DE3) cells [Chek 2017]
Purification in Chromobacterium sp. USM2: recombinant His-tagged wild-type and mutant enzymes from Escherichia coli strain BL21(DE3) by nickel affinity chromatography and ultrafiltration [Jia 2016]; Ni-NTA agarose column chromatography, and HiTrap Q anion-exchange column chromatography [Tan 2020b]; HiTrap Q anion-exchange column chromatography, Ni-NTA agarose column chromatography, and Superdex 200 gel filtration [Chek 2017]
Application in Chromobacterium sp. USM2: synthesis (biodegradable bio-based polyhydroxyalkanoate (PHA) is gaining much attention as a promising biomaterial that can replace some conventional petroleum-based plastics especially the single use plastics) [Chek 2019]

Enzyme: EC 2.3.1.304: poly[(R)-3-hydroxyalkanoate] polymerase.
Protein in Allochromatium vinosum: studied in [Yuan 2001, Jia 2000, Liebergesell 1994, Sato 2010, Jia 2016]; recombinant [Tian 2005]; phaC (P45370) [Miyahara 2019]
Names used in Allochromatium vinosum: class I PHA synthase [Yuan 2001]; PhaCAv [Yuan 2001]; PHB synthase [Jia 2000]; class III polyhydroxybutyrate synthase [Tian 2005]; PhaCPhaEAv [Tian 2005]; PHA synthase [Liebergesell 1994, Miyahara 2019]; PhaEC [Liebergesell 1994]; poly(hydroxyalkanoic acid) synthase [Liebergesell 1994]; class III PHA synthase [Sato 2010, Jia 2016]; PhaECAv [Sato 2010, Jia 2016]; class III polyhydroxyalkanoate synthase [Jia 2016]; class III synthase [Jia 2016]; polyhydroxyalkanoate synthase [Miyahara 2019]
Protein in Pseudomonas sp.: studied in [Matsumoto 2005b, Takase 2003, Shozui 2010]; phaC1 (Q9Z3Y1) (gene phaC1Ps6-19) [Yang 2011]; phbC (C0KTZ0) (isolated in Malaysia, gene phbC encoded in the phb operon) [Tan 2010]
Names used in Pseudomonas sp.: type II PHA synthase [Matsumoto 2005b, Yang 2011, Shozui 2010]; type II polyhydroxyalkanoate synthase [Matsumoto 2005b, Takase 2003]; type II PhaC1 [Yang 2011]; type II Pseudomonas PHA synthase 1 [Yang 2011]; class I PHA synthase [Shozui 2010]; class II PHA synthase [Shozui 2010]; PHA synthase 1 [Shozui 2010]; polyhydroxyalkanoate synthase [Shozui 2010]; type I PHA synthase [Shozui 2010]; P(3HB) synthase [Tan 2010]; PhbC [Tan 2010]
Protein in Chromobacterium sp. USM2: phaC (E1APK1) [Chek 2019, Jia 2016, Chek 2017]; studied in [Tan 2020b]
Names used in Chromobacterium sp. USM2: Class I PhaC [Chek 2019]; intracellular polyhydroxyalkanoate synthase (UniProt) [Chek 2019]; PHA synthase [Chek 2019, Jia 2016, Tan 2020b, Chek 2017]; PhaC [Chek 2019, Jia 2016, Chek 2017]; PhaCCs-CAT [Chek 2019]; class I PHA synthase [Jia 2016]; class I polyhydroxyalkanoate synthase [Jia 2016]; Class I synthase [Jia 2016]; PhaCCs [Jia 2016]; phaCBP-M-CPF4 [Tan 2020b]; polyhydroxyalkanoate synthase [Tan 2020b, Chek 2017]

References:
[Yuan 2001] Yuan, W.; Jia, Y.; Tian, J.; Snell, K.D.; Muh, U.; Sinskey, A.J.; Lambalot, R.H.; Walsh, C.T.; Stubbe, J. Class I and III polyhydroxyalkanoate synthases from Ralstonia eutropha and Allochromatium vinosum: characterization and substrate specificity studies (2001), Arch. Biochem. Biophys., 394, 87-98.
[Jia 2000] Jia, Y.; Kappock, T.J.; Frick, T.; Sinskey, A.J.; Stubbe, J. Lipases provide a new mechanistic model for polyhydroxybutyrate (PHB) synthases: characterization of the functional residues in Chromatium vinosum PHB synthase (2000), Biochemistry, 39, 3927-3936.
[Tian 2005] Tian, J.; Sinskey, A.J.; Stubbe, J. Class III polyhydroxybutyrate synthase: involvement in chain termination and reinitiation (2005), Biochemistry, 44, 8369-8377.
[Matsumoto 2005b] Matsumoto, K.; Takase, K.; Aoki, E.; Doi, Y.; Taguchi, S. Synergistic effects of Glu130Asp substitution in the type II polyhydroxyalkanoate (PHA) synthase: enhancement of PHA production and alteration of polymer molecular weight (2005), Biomacromolecules, 6, 99-104.
[Liebergesell 1994] Liebergesell, M.; Sonomoto, K.; Madkour, M.; Mayer, F.; Steinbuchel, A. Purification and characterization of the poly(hydroxyalkanoic acid) synthase from Chromatium vinosum and localization of the enzyme at the surface of poly(hydroxyalkanoic acid) granules (1994), Eur. J. Biochem., 226, 71-80.
[Takase 2003] Takase, K.; Taguchi, S.; Doi, Y. Enhanced synthesis of poly(3-hydroxybutyrate) in recombinant Escherichia coli by means of error-prone PCR mutagenesis, saturation mutagenesis, and in vitro recombination of the type II polyhydroxyalkanoate synthase gene (2003), J. Biochem., 133, 139-145.
[Yang 2011] Yang, T.H.; Jung, Y.K.; Kang, H.O.; Kim, T.W.; Park, S.J.; Lee, S.Y. Tailor-made type II Pseudomonas PHA synthases and their use for the biosynthesis of polylactic acid and its copolymer in recombinant Escherichia coli (2011), Appl. Microbiol. Biotechnol., 90, 603-614.
[Shozui 2010] Shozui, F.; Sun, J.; Song, Y.; Yamada, M.; Sakai, K.; Matsumoto, K.; Takase, K.; Taguchi, S. A new beneficial mutation in Pseudomonas sp. 61-3 polyhydroxyalkanoate (PHA) synthase for enhanced cellular content of 3-hydroxybutyrate-based PHA explored using its enzyme homolog as a mutation template (2010), Biosci. Biotechnol. Biochem., 74, 1710-1712.
[Tan 2010] Tan, Y.; Neo, P.C.; Najimudin, N.; Sudesh, K.; Muhammad, T.S.; Othman, A.S.; Samian, R. Cloning and characterization of poly(3-hydroxybutyrate) biosynthesis genes from Pseudomonas sp. USM 4-55 (2010), J. Basic Microbiol., 50, 179-189.
[Sato 2010] Sato, S.; Minato, M.; Kikkawa, Y.; Abe, H.; Tsuge, T. In vitro synthesis of polyhydroxyalkanoate catalyzed by class II and III PHA synthases: A useful technique for surface coatings of a hydrophobic support with PHA (2010), J. Chem. Technol. Biotechnol., 85, 779-782.
[Chek 2019] Chek, M.F.; Hiroe, A.; Hakoshima, T.; Sudesh, K.; Taguchi, S. PHA synthase (PhaC) interpreting the functions of bioplastic-producing enzyme from a structural perspective (2019), Appl. Microbiol. Biotechnol., 103, 1131-1141 .
[Jia 2016] Jia, K.; Cao, R.; Hua, D.H.; Li, P. Study of class I and class III polyhydroxyalkanoate (PHA) synthases with substrates containing a modified side chain (2016), Biomacromolecules, 17, 1477-1485 .
[Miyahara 2019] Miyahara, Y.; Hiroe, A.; Tsuge, T.; Taguchi, S. Microbial secretion platform for 3-hydroxybutyrate oligomer and its end-capped forms using chain transfer reaction-mediated polyhydroxyalkanoate synthases (2019), Biotechnol. J., 14, e1900201 .
[Tan 2020b] Tan, H.T.; Chek, M.F.; Lakshmanan, M.; Foong, C.P.; Hakoshima, T.; Sudesh, K. Evaluation of BP-M-CPF4 polyhydroxyalkanoate (PHA) synthase on the production of poly(3-hydroxybutyrate-co-3-hydroxyhexanoate) from plant oil using Cupriavidus necator transformants (2020), Int. J. Biol. Macromol., 159, 250-257 .
[Chek 2017] Chek, M.F.; Kim, S.Y.; Mori, T.; Arsad, H.; Samian, M.R.; Sudesh, K.; Hakoshima, T. Structure of polyhydroxyalkanoate (PHA) synthase PhaC from Chromobacterium sp. USM2, producing biodegradable plastics (2017), Sci. Rep., 7, 5312 .